DMP1
Type: protein
Organism: Homo sapiens
Identifier: Q13316
Protein name: Dentin matrix acidic phosphoprotein 1

Curated causal relations that act on it:
- FAM20C (Extracellular serine/threonine protein kinase FAM20C) up-regulates the quantity of DMP1 by phosphorylation.
  Evidence (PMID 25026495; Homo sapiens): Fam20c knockdown decreased Dmp1 mRNA and increased Fgf23 mRNA in UMR-106 cells. Relative migration distances of OPN and DMP1, which were the ratio of the migration distances of OPN or DMP1 co-expressed with mutant FAM20C to that with WT FAM20C, showed that only WT FAM20C could fully phosphorylate OPN and DMP1.